Activating p38 MAPK intersection signaling pathway
Label-Free LC-MS/MS Proteomics Analyses Reveal Proteomic Changes Accompanying MSTN KO in C2C12 Cells. Lamei Wang, et al. Biomed Res Int. 2019;2019:7052456. PMC6470438, F6

Activating p38 MAPK intersection signaling pathway. Figure red dotted portions represent differential proteins.

Possible Homo sapiens genes, matched automatically to the figure's text: CDC42, RAC1, MAPKAPK2, STAT1, MAPKAPK3
